Organism: Homo sapiens
Source: Exocarta, tissue

Members (7):
- ADAM10, ANXA1, CD24, CD9, EPCAM, HLA-DRA, HSPA4

Category: Pleural effusions